# NarP regulon

Organism: Escherichia coli str. K-12 substr. MG1655
Source: RegPrecise 3
Regulator type: Transcription factor
Regulation mode: activator (repressor)
Size: 95 genes in 26 operons
Method: comparative genomics reconstruction; positions are relative to the first gene's start codon

Regulated operons:
- narG-narH-narJ-narI. Site: TTATCCTAAAGGGGTA at -158 (score 4.3). Genes: narG (b1224): Respiratory nitrate reductase, alpha chain (EC 1.7.99.4); narH (b1225): Respiratory nitrate reductase, beta chain (EC 1.7.99.4); narJ (b1226): Respiratory nitrate reductase, delta chain (EC 1.7.99.4); narI (b1227): Respiratory nitrate reductase, gamma chain (EC 1.7.99.4).
- dcuB-fumB. Site: TACCCACAAATGGGTA at -352 (score 4.9). Genes: dcuB (b4123): C4-dicarboxylate transporter; fumB (b4122): Fumarate hydratase class I, (EC 4.2.1.2).
- fdnG-fdnH-fdnI. Site: TACCGCTATTGAGGTA at -141 (score 4.3). Genes: fdnG (b1474): Formate dehydrogenase N, alpha subunit (EC 1.2.1.2); fdnH (b1475): Formate dehydrogenase N, beta subunit (EC 1.2.1.2); fdnI (b1476): Formate dehydrogenase N, gamma subunit (EC 1.2.1.2).
- talA-tktB. Site: TACTTTTCAAGGAGTA at -22 (score 4.2). Genes: talA (b2464): Transaldolase (EC 2.2.1.2); tktB (b2465): Transketolase (EC 2.2.1.1).
- ompW. Site: TACTCCAATGTAGGTA at -55 (score 4.5). Genes: ompW (b1256): Outer membrane protein W precursor.
- dmsA-dmsB-dmsC. Site: TACCGAACAATAATTA at -180 (score 3.4). Genes: dmsA (b0894): Dimethyl sulfoxide reductase, chain A (EC 1.8.99.-); dmsB (b0895): Dimethyl sulfoxide reductase, chain B (EC 1.8.99.-); dmsC (b0896): Dimethyl sulfoxide reductase, chain C (EC 1.8.99.-).
- adhE. Site: TACCCAGAAGTGAGTA at -215 (score 4.7). Genes: adhE (b1241): Alcohol dehydrogenase (EC 1.1.1.1); Acetaldehyde dehydrogenase (EC 1.2.1.10).
- ynfE-ynfF-ynfG-ynfH-dmsD. Site: TAACCCAAAATGGGTA at -92 (score 4.7). Genes: ynfE (b1587): Dimethyl sulfoxide reductase, chain A (EC 1.8.99.-); ynfF (b1588): Dimethyl sulfoxide reductase, chain A (EC 1.8.99.-); ynfG (b1589): Dimethyl sulfoxide reductase, chain B (EC 1.8.99.-); ynfH (b1590): Dimethyl sulfoxide reductase, chain C (EC 1.8.99.-); dmsD (b1591): Dimethyl sulfoxide reductase chaperone protein dmsD.
- fixA-fixB-fixC-fixX. Site: TAACTCATAATGGGTA at -365 (score 4.6). Genes: fixA (b0041): Flavoprotein involved in anaerobic carnitine metabolism; fixB (b0042): Flavoprotein involved in anaerobic carnitine metabolism; fixC (b0043): Flavoprotein involved in anaerobic carnitine metabolism (EC 1.5.5.-); fixX (b0044): Predicted ferredoxin involved in anaerobic carnitine metabolism.
- narX-narL. Sites: TTACCCATAGTGAGTA at -228 (score 4); TAACTCTTTCCGGGTA at -118 (score 3.8). Genes: narX (b1222): Nitrate/nitrite sensor protein NarX (EC 2.7.3.-); narL (b1221): Nitrate/nitrite response regulator protein NarL, LuxR family.
- ydhY-ydhV-ydhW-ydhX-ydhU-ydhT. Site: TAACCATAAAGGATTA at -163 (score 4.5). Genes: ydhY (b1674): Predicted oxidoreductase, FeS cluster subunit; ydhV (b1673): Predicted oxidoreductase subunit; ydhW (b1672): Predicted oxidoreductase subunit; ydhX (b1671): Predicted oxidoreductase, FeS cluster subunit; ydhU (b1670): Predicted oxidoreductase, cytochrome b subunit; ydhT (b1669): Predicted oxidoreductase subunit.
- modA-modB-modC. Site: TACCTCACAAAGGTTA at -90 (score 3.9). Genes: modA (b0763): Molybdenum ABC transporter, substrate-binding protein (TC 3.A.1.8.1); modB (b0764): Molybdenum ABC transporter, permease protein (TC 3.A.1.8.1); modC (b0765): Molybdenum ABC transporter, ATP-binding protein (TC 3.A.1.8.1).
- napF-napD-napA-napG-napH-napB-napC-ccmA-ccmB-ccmC-ccmD-ccmE-ccmF-ccmG-ccmH. Site: TACCCCGATCGGGGTA at -129 (score 4.6). Genes: napF (b2208): Periplasmic nitrate reductase, ferredoxin-type protein NapF; napD (b2207): Periplasmic nitrate reductase component NapD; napA (b2206): Periplasmic nitrate reductase precursor (EC 1.7.99.4); napG (b2205): Periplasmic nitrate reductase, ferredoxin-type protein NapG; napH (b2204): Periplasmic nitrate reductase, polyferredoxin NapH; napB (b2203): Nitrate reductase cytochrome c550-type subunit; napC (b2202): Cytochrome c-type protein NapC; ccmA (b2201): ABC transporter involved in cytochrome c biogenesis, ATPase component CcmA; ccmB (b2200): ABC transporter involved in cytochrome c biogenesis, CcmB subunit; ccmC (b2199): Cytochrome c-type biogenesis protein CcmC, putative heme lyase for CcmE; ccmD (b2198): Cytochrome c-type biogenesis protein CcmD, interacts with CcmCE; ccmE (b2197): Cytochrome c-type biogenesis protein CcmE, heme chaperone; ccmF (b2196): Cytochrome c heme lyase, subunit CcmF; ccmG (b2195): Cytochrome c-type biogenesis protein CcmG/DsbE, thiol:disulfide oxidoreductase; ccmH (b2194): Cytochrome c heme lyase, subunit CcmH.
- narK. Site: TACCCGGAAAGAGTTA at -236 (score 4.1). Genes: narK (b1223): Nitrate/nitrite antiporter.
- atpI-atpB-atpE-atpF-atpH-atpA-atpG-atpD-atpC. Site: TACCTCGAAGGGAGCA at -31 (score 4.6). Genes: atpI (b3739): ATP synthase maturation; atpB (b3738): ATP synthase, F0 complex, A chain (EC 3.6.3.14); atpE (b3737): ATP synthase, F0 complex, C chain (EC 3.6.3.14); atpF (b3736): ATP synthase, F0 complex, B chain (EC 3.6.3.14); atpH (b3735): ATP synthase, F1 complex, delta chain (EC 3.6.3.14); atpA (b3734): ATP synthase, F1 complex, alpha chain (EC 3.6.3.14); atpG (b3733): ATP synthase, F1 complex, gamma chain (EC 3.6.3.14); atpD (b3732): ATP synthase, F1 complex, beta chain (EC 3.6.3.14); atpC (b3731): ATP synthase, F1 complex, epsilon chain (EC 3.6.3.14).
- hcp-hcr. Site: TACCTCTCTGGCGGTA at -143 (score 4.5). Genes: hcp (b0873): Hydroxylamine reductase (EC 1.7.-.-); hcr (b0872): NADH oxidoreductase hcr (EC 1.-.-.-).
- yfbV-yfbU-yfbT-yfbS. Site: TACCTGATAGTGGGTA at -104 (score 4.3). Genes: yfbV (b2295): Predicted membrane protein; yfbU (b2294): Conserved hypothetical protein; yfbT (b2293): Predicted phosphatase; yfbS (b2292): Predicted transport protein.
- dnrN. Site: TGCTACGTAAGGGTTA at -79 (score 3.7). Genes: dnrN (b4209): Nitric oxide-dependent regulator DnrN.
- caiT-caiA-caiB-caiC-caiD-caiE. Site: TACCCATTATGAGTTA at -122 (score 4.4). Genes: caiT (b0040): L-carnitine/gamma-butyrobetaine antiporter; caiA (b0039): Crotonobetainyl-CoA dehydrogenase (EC 1.3.99.-); caiB (b0038): Crotonobetainyl-CoA:carnitine CoA-transferase (EC 2.8.3.-); caiC (b0037): Crotonobetaine carnitine-CoA ligase (EC 6.3.2.-); caiD (b0036): Carnitine racemase (EC 5.-.-.-) / Carnitinyl-CoA dehydratase (EC 4.2.1.-); caiE (b0035): Carnitine operon protein CaiE.
- arcB. Site: TACCTCCAACGGAGTA at -112 (score 4.6). Genes: arcB (b3210): Aerobic respiration control sensor protein arcB (EC 2.7.3.-).
- norV-norW. Site: TACTCATTAATGGGCA at -118 (score 4.6). Genes: norV (b2710): Nitric oxide reductase, flavorubredoxin (EC 1.18.1.-); norW (b2711): Nitric oxide reductase reductase, FlRd-NAD dependent (EC 1.18.1.-).
- nrfA-nrfB-nrfC-nrfD-nrfE-nrfF-nrfG. Site: TAACTCTAAAGTGGTA at -175 (score 4.5). Genes: nrfA (b4070): Nitrite reductase, cytochrome c(552); nrfB (b4071): Cytochrome c-type protein NrfB precursor; nrfC (b4072): Nitrite reductase, Fe-S center subunit; nrfD (b4073): Nitrite reductase, NrfD component; nrfE (b4074): Nitrite reductase, cytochrome c-type heme lyase subunit nrfE; nrfF (b4075): Nitrite reductase, cytochrome c-type heme lyase subunit nrfF; nrfG (b4076): Nitrite reductase, cytochrome c-type heme lyase subunit nrfG.
- nirB-nirD-nirC-cysG. Site: TACCCATTAAGGAGTA at -101 (score 5.1). Genes: nirB (b3365): Nitrite reductase large subunit (EC 1.7.1.4); nirD (b3366): Nitrite reductase small subunit (EC 1.7.1.4); nirC (b3367): Nitrite transporter, FNT family; cysG (b3368): Siroheme synthase / Precorrin-2 oxidase (EC 1.3.1.76) / Sirohydrochlorin ferrochelatase (EC 4.99.1.4) / Uroporphyrinogen-III methyltransferase (EC 2.1.1.107).
- narP. Site: TACATAAAATGGGGTA at -91 (score 4). Genes: narP (b2193): Nitrate/nitrite response regulator protein NarP, LuxR family.
- frdA-frdB-frdC-frdD. Site: TACCTATAAAGGAGCA at -101 (score 4.7). Genes: frdA (b4154): Fumarate reductase subunit A (EC 1.3.5.4); frdB (b4153): Fumarate reductase subunit B (EC 1.3.5.4); frdC (b4152): Fumarate reductase subunit C (EC 1.3.5.4); frdD (b4151): Fumarate reductase subunit D (EC 1.3.5.4).
- yeaR-yoaG. Site: TAACCAATAAATGGTA at -97 (score 3.7). Genes: yeaR (b1797): Conserved hypothetical protein; yoaG (b1796): Conserved hypothetical protein.

Biological process: Nitrate and nitrite respiration
Effector: Nitrate; Nitrite
Regulator family: LuxR
Regulator locus tag: b2193
Regulog: NarP - Enterobacteriales
